Pathway: AMP biosynthesis via salvage pathway
Organism: Buchnera aphidicola subsp. Cinara cedri (strain Cc)

Class: Purine metabolism

Sub-pathway: AMP from ADP
Step 1 of 1: Adenylate kinase, gene adk (BCc_303), UniProt Q057D8, EC 2.7.4.3
  AMP + ATP = 2 ADP [RHEA:12973]
  Location: Cytoplasm
  Function: Catalyzes the reversible transfer of the terminal phosphate group between ATP and AMP. Plays an important role in cellular energy homeostasis and in adenine nucleotide metabolism.
  Evidence for the pathway: by sequence model
